Terpenoid backbone biosynthesis in an organism that the file does not name
Subsystem of OptFlux repository model iCyj826, a genome-scale metabolic model of an organism that the file does not name. It holds 14 reactions and 9 genes.
The model file names no subsystems; reactions are grouped by the subsystem or pathway that their identifiers have in BiGG, VMH, KEGG or MetaCyc, so a group may be only a fragment of its pathway.

- H+ + CTP + 2-C-methyl-D-erythritol4-phosphate => PPi + 4--cytidine5-diphospho-2-C-methyl-D-erythritol in the cytosol. CTP: 2-C-Methyl-D-erythritol 4-phosphate cytidylyltransferase (EC 2.7.7.60), encoded by Cyan7822_0322.
- ATP + 4--cytidine5-diphospho-2-C-methyl-D-erythritol => ADP + 2-phospho-4--cytidine5-diphospho-2-C-methyl-D-erythritol in the cytosol. ATP: 4-(Cytidine 5'-diphospho)-2-C-methyl-D-erythritol (EC 2.7.1.148), encoded by Cyan7822_0696.
- 2-phospho-4--cytidine5-diphospho-2-C-methyl-D-erythritol => CMP + 2-C-methyl-D-erythritol2-4-cyclodiphosphate in the cytosol. 2-Phospho-4-(cytidine 5'-diphospho)-2-C-methyl-D-erythritol (EC 4.6.1.12), encoded by Cyan7822_0609.
- NADP + 2-C-methyl-D-erythritol4-phosphate <=> H+ + NADPH + 1-deoxy-D-xylulose5-phosphate in the cytosol. 1-Deoxy-D-xylulose-5-phosphate isomeroreductase (EC 1.1.1.267), encoded by Cyan7822_4633.
- H+ + NADPH + 1-Hydroxy-2-methyl-2-butenyl 4-diphosphate => H2O + NADP + DMAPP in the cytosol. dimethyallyl diphosphate:NADP+ oxidoreductase (EC 1.17.1.2), encoded by Cyan7822_3197.
- Isopentenyldiphosphate <=> DMAPP in the cytosol. Isopentenyl-diphosphate delta3-delta2-isomerase (EC 5.3.3.2), encoded by Cyan7822_3503.
- Isopentenyldiphosphate + DMAPP => PPi + Geranyldiphosphate in the cytosol. Dimethylallyl-diphosphate:isopentenyl-diphosphate (EC 2.5.1.1), encoded by Cyan7822_2713.
- Geranyldiphosphate + Isopentenyldiphosphate => PPi + Farnesyldiphosphate in the cytosol. Geranyl-diphosphate:isopentenyl-diphosphate geranyltrans-transferase (EC 2.5.1.10), encoded by Cyan7822_2713.
- Isopentenyldiphosphate + Farnesyldiphosphate => PPi + Geranylgeranyl diphosphate in the cytosol. trans,trans-Farnesyl-diphosphate:isopentenyl-diphosphate (EC 2.5.1.29), encoded by Cyan7822_2713.
- 3 H+ + 3 NADPH + Geranylgeranyl diphosphate => 3 NADP + Phytyl diphosphate in the cytosol. Geranylgeranyl reductase (EC 1.3.1.83), encoded by Cyan7822_2454.
- H+ + NADPH + 1-Hydroxy-2-methyl-2-butenyl 4-diphosphate => H2O + NADP + Isopentenyldiphosphate in the cytosol. 1-hydroxy-2-methyl-2-(E)-butenyl 4-diphosphate reductase (ipdp) (NADP) (EC 1.17.1.2), encoded by Cyan7822_3197.
- 7 Isopentenyldiphosphate + trans,trans,cis-Geranylgeranyl diphosphate => 7 PPi + Bactoprenyl diphosphate in the cytosol. di-trans,poly-cis-Decaprenyl-diphosphate:isopentenyl-diphosphate (EC 2.5.1.31), encoded by Cyan7822_1151.
- NADH + H+ + 1-Hydroxy-2-methyl-2-butenyl 4-diphosphate => H2O + NAD + DMAPP in the cytosol. 1-hydroxy-2-methyl-2-(E)-butenyl 4-diphosphate reductase (dmpp) (EC 1.17.1.2), encoded by Cyan7822_3197.
- NADH + H+ + 1-Hydroxy-2-methyl-2-butenyl 4-diphosphate => H2O + NAD + Isopentenyldiphosphate in the cytosol. 1-hydroxy-2-methyl-2-(E)-butenyl 4-diphosphate reductase (ipdp) (EC 1.17.1.2), encoded by Cyan7822_3197.

Genes: Cyan7822_3503, Cyan7822_2713, Cyan7822_0322, Cyan7822_0696, Cyan7822_0609, Cyan7822_4633, Cyan7822_1151, Cyan7822_3197, Cyan7822_2454